Possible Homo sapiens genes, matched automatically to the figure's text: PRKACA, PRKAR2B, PRKAR1B, PRKACB, PRKAR1A, PRKAR2A, PRKACG, SHANK2

Caption: While the precise role of Cav1.2 and Cav1.3 subtypes in psychostimulant-induced molecular signaling is not yet known, both these subtypes have been found to phosphorylate CREB and activate CREB-mediated gene expression (; ; ). The functional and regional specificity of the intracellular pathways they activate is conferred by their presence in multi-protein signaling complexes which consist of an anchoring or scaffolding protein that secures a kinase and a phosphatase in close proximity to the channel allowing regulation of channel activity via phosphorylation (). In the dorsal striatum, LTCC phosphorylation is regulated by D1 and D2 receptors (; ). D1 receptors via activation of PKA phosphorylate LTCCs at a PKA specific site thereby increasing channel activity (, ). On the other hand, D2 receptors via the phospholipase (PLC)/Ca2+/PP2B pathway dephosphorylates LTCCs (; , ).
Paper: Psychostimulants, Protein phosphorylation and Gene expression: a growing role of L-type calcium channels. Anjali M. Rajadhyaksha, et al. Cellscience. ;2(1):127-144. PMC1466347, F6
Pathway figure: While the precise role of Cav1.2 and Cav1.3 subtypes in psychostimulant-induced molecular signaling is not yet known, both these subtypes have been found to phosphorylate CREB and activate CREB-mediated gene expression (; ; )
